Organism: Arabidopsis thaliana
Assembly: Heterotetramer

Components:
1. jasmonates (CHEBI:24937), 1 copy
2. zinc(2+) (CHEBI:29105), 3 copies
3. COI1 (Coronatine-insensitive protein 1, UniProt O04197), 1 copy
4. RBX1A (RING-box protein 1a, UniProt Q940X7), 1 copy
5. SKP1B (SKP1-like protein 1B, UniProt Q9FHW7), 1 copy
6. CUL2 (Cullin-2, UniProt Q9SRZ0), 1 copy

EC: 2.3.2.27
Evidence: biological system reconstruction evidence based on inference from background scientific knowledge used in manual assertion (ECO:0005547)
References: PMID 20927106, PMID 21554755

Complex: SCF(COI1) ubiquitin ligase complex, variant CUL2-RBX1A-SKP1B
Complex Portal accession: CPX-1472
Also called: Cullin-RING ubiquitin Ligase 1 complex; Cullin-Really Interesting New Gene E3 Ligase 1; Cullin-RING E3 ubiquitin ligase 1; SCF-COI1 ubiquitin-ligase complex; CRL1 complex; Cullin-RING Ligase 1 complex

SCF(COI1) is a member of the SCF (Skp1-Cullin-F-box) E3 ubiquitin ligase family, which catalyse the last step of ubiquitination cascade, promoting transfer of ubiquitin from an E2 enzyme to form a covalent bond with a substrate lysine. It perceives jasmonate signal and degrades Jasmonate ZIM Domain (JAZ) proteins, which repress the transcription factor MYC2 (Q39204) that binds to cis-acting elements of jasmonate response genes.

Properties: CUL2 is rigid and elongated and functions as a scaffold in the complex. SKP1B binds to the N-terminal Cullin repeat region 1 of CUL2 (CR1) and acts as an adapter recruiting the F-box protein COI1 which binds jasmonate and the substrate JAZ proteins. RBX1A binds to the C-terminal cullin-homology domain of CUL2 (CH) and recruits the E2 enzyme. N-terminal tri-helical F-box motif of COI1 binds to SKP1B via its C-terminal horseshoe-shaped solenoid domain formed by 18 tandem leucine-rich repeats (LRR). The top surface of the COI1 LRR domain has three long intra-repeat loops (loop-2, loop-12 and loop-14) that are involved in hormone and polypeptide substrate binding. The short Glu200-Val220 sequence of JAZ family protein TIFY10A (Q9LMA8) functions as the JAZ1 degron. Inositol pentakisphosphate functions as a cofactor of COI1 and potentiates jasmonate perception by the complex.

Gene Ontology: jasmonic acid mediated signaling pathway (GO:0009867); response to jasmonic acid (GO:0009753); SCF ubiquitin ligase complex (GO:0019005)